Data on one enzyme class from the literature (BRENDA) (part 6 of 6)
Reaction: a [histone H3]-N6,N6,N6-trimethyl-L-lysine4 + 3 2-oxoglutarate + 3 O2 = a [histone H3]-L-lysine4 + 3 succinate + 3 formaldehyde + 3 CO2

Subunits:
- Fbxl10 consists of the catalytic JmjC domain, a CxxC domain, a PHD domain, and an Fbox domain; Mus musculus [Janzer 2012]
- KDM5 domain structure and functional analysis, overview; Homo sapiens [Horton 2016]
- Lid is organized in a protein complex, which is composed of proteins Lid, Rpd3, CG3815/Drosophila Pf1, CG13367, and Mrg15, overview; Drosophila melanogaster [Lee 2009]
- domain organization and sequence homology analysis of JmjC+N proteins, overview; Drosophila melanogaster [Lloret-Llinares 2008a]
- the enzyme consists of DNA binding domain, catalytic domain, and plant homeodomain; Homo sapiens [Grafodatskaya 2013]
- the hybrid tudor domains at the C terminus of JMJD2A are necessary for the demethylation activity of JMJD2A in vivo; Homo sapiens [Lee 2008]
- x * 94000, SDS-PAGE; Arabidopsis thaliana [Spedaletti 2008a, Spedaletti 2008b]
- x * 95000, His-tagged enzyme, SDS-PAGE; Arabidopsis thaliana [Yang 2012]

Molecular weight:
- 192000 Da; Homo sapiens [Nishibuchi 2014]

pH optimum:
- 7.5 (assay at); Homo sapiens [Bavetsias 2016]
- 7.9 (assay at); Drosophila melanogaster, Mus musculus [Lee 2009, Janzer 2012]
- 8; Arabidopsis thaliana [Spedaletti 2008a, Spedaletti 2008b]
- 8 (assay at); Homo sapiens, Oryza sativa Japonica Group [Xiao 2015, Cui 2013]

Temperature optimum:
- 22 °C (assay at room temperature); Homo sapiens [Bavetsias 2016]
- 30 °C (assay at); Drosophila melanogaster [Lee 2009]
- 37 °C (assay at); Mus musculus, Homo sapiens, Oryza sativa Japonica Group [Janzer 2012, Xiao 2015, Cui 2013]

Crystal structure:
- JMJD2A-tudor in complex with H4K20me3, X-ray diffraction structure determination and analysis at 2.8 A resolution; Homo sapiens [Lee 2008]
- N-terminal fragments of the enzyme in complex with inhibitors, sitting drop vapor diffusion method, using 1.2-1.35 M (NH4)2SO4, 0.1 M Tris-HCl (pH 8.6-9.2), 0-20% (v/v) glycerol and 25 mM (Na/K) dibasic/monobasic phosphate; Homo sapiens [Horton 2018]
- purified recombinant enzyme in complex with inhibitor KDOAM-25, sitting drop vapor diffusion method, mixing of 50 nl of 8.1 mg/ml protein in solution with 1 mM KDOAM-25 and 4 mM MnCl2, is mixed with ,precipitant solution consisting of 1.6 M Na/K phosphate, and 0.1 M HEPES, pH 7.5, and 20 nL of KDM5B seeds of crystals obtained from the same condition, 4°C, X-ray diffraction structure determination and analysis at 2.0 A resolution, modeling; Homo sapiens [Tumber 2017]
- purified recombinant enzyme, free or in complex with N-oxalylglycine, X-ray diffraction structure determination and analysis at 2.35 A resolution; Oryza sativa [Chen 2013]
- solution strucuture of apo and H3-bound domain PHD1. The H3 peptide adopts a helical conformation that allows for extended interactions between the H3 ligand and PHD1 reader domain. H3 residues A1, R2, and K4 are the major determinants of H3 peptide binding, with smaller contributions from H3T3; Homo sapiens [Longbotham 2021]
- structure of intact multi-domain KDM5B. The PLU region, in the central region of KDM5B, has a curved alpha-helical three-dimensional structure that acts as a rigid linker between the catalytic core and a region comprising four alpha-helices, a loop comprising the PHD2 domain, two large intrinsically disordered loops and the PHD3 domain in close proximity. The dumbbell shaped and curved KDM5B architecture is complementary to the nucleosome surface and has a striking overall similarity to that of the functionally related KDM1A/CoREST complex; Homo sapiens [Dorosz 2019]

Cloning:
- cDNA encoding for Myc-tagged JARID1B is transfected into HeLa cells, and the effect on histone lysine methylation is examined; Homo sapiens [Xiang 2007]
- co-expression of FLAG-CMV-tagged hPc2 and the HA-tagged N-terminal fragment of JARDI1B in HEK-293T cells. Expression the His-tagged N-terminal fragment of JARID1B in Spodoptera frugiperda Sf9 cells using the baculovirus transfection system; Homo sapiens [Zhou 2009]
- expressed in Escherichia coli; Arabidopsis thaliana [Yang 2010]
- expressed in Escherichia coli BL21(DE3) cells; Arabidopsis thaliana [Spedaletti 2008a, Spedaletti 2008b, Yang 2012]
- expressed in HEK-293T cells and NIH-3T3 cells; Mus musculus [Ciccone 2009]
- expressed in Sf21 insect cells; Homo sapiens [Longbotham 2019]
- expressed in Sf9 insect cells; Homo sapiens [Iwase 2007]
- full-length Flag-tagged human PLU-1 is expressed in SF9 cells. PLU-1 is overexpressed in U2OS cells; Homo sapiens [Yamane 2007]
- gene CG3654, sequence comparisons, recombinant overexpression of FLAG-tagged enzyme in S2 cells. Overexpression experiments, performed both in S2 cells and flies, fail to detect any demethylase activity of dJARID2/CG3654 on H3K4me3, H3K9me3, H3K27me3, H3K36me3 and H4K20me3; Drosophila melanogaster [Lloret-Llinares 2008b]
- gene JHD2, recombinant expression of HA-tagged wild-type Jhd2 and H427A mutant in yeast cells; Saccharomyces cerevisiae [Ryu 2014]
- gene JMJ15, quantitative RT-PCR enzyme expression analysis, pJMJ15-GUS and 35S-JMJ15-FLAG-HA constructs are transformed into Agrobacterium tumefaciens strain GV3101 and then transformed into plants using the floral dip method; Arabidopsis thaliana [Shen 2014]
- gene JMJ703, DNA and amino acid sequence determination and analysis, genotyping, functional overexpression of YFP-HA-tagged JMJ703 in Nicotiana tabacum cells via transfection with Agrobacterium tumefaciens strain EHA105; Oryza sativa Japonica Group [Cui 2013]
- gene JMJ703, functional transient overexpression of the FLAG:HA-tagged JmjN-JmjC-zinc finger region in Nicotiana tabacum leaf nuclei; Oryza sativa [Chen 2013]
- gene KDM1A, real-time PCR enzyme expression analysis; Homo sapiens [El Mansouri 2014]
- gene KDM5A; Caenorhabditis elegans [Nishibuchi 2014]
- gene KDM5A, cloned from a HeLa gene library, recombinant expression of N-terminally FLAG-tagged KDM5A in HeLa cells and HEK-293T cells, quantitative RT-PCR expression analysis; Homo sapiens [Nishibuchi 2014]
- gene KDM5A, recombinant coexpression of wild-type and mutant FLAG-tagged Piasy and HA-tagged Rbp2 from pcDNA3.1(+) HA expression vector and p33 Flag CMV7.1 expression vector, respectively, in HEK-293T cells; Mus musculus [Yu 2017]
- gene KDM5A, recombinant expression of soluble His-SUMO-tagged enzyme in Escherichia coli strain BL21(DE3)C+; Homo sapiens [Horton 2016]
- gene KDM5B, recombinant expression of soluble His-SUMO-tagged enzyme in Escherichia coli strain BL21(DE3)C+; Homo sapiens [Horton 2016]
- gene Kdm5c, encoded on the X-chromosome, genotyping, quantitative real-time RT-PCR expression analysis; Homo sapiens [Grafodatskaya 2013]
- gene KDM5C, recombinant expression ofsoluble His-SUMO-tagged enzyme in Escherichia coli strain BL21(DE3)C+; Homo sapiens [Horton 2016]
- gene rbr2, generation of transgenic lines in which RBR-2::GFP expression is driven by the rbr-2 promoter showing that RBR-2 is ubiquitously expressed in embryos and larvae, gene rbr-2 interacts with many neuronal genes, overview; Caenorhabditis elegans [Mariani 2016]
- gene SE14, map-based cloning of Se14, DNA and amino acid sequence determination and analysis, sequence comparisons, fine mapping of the Se14 locus on the short arm of chromosome 3, genetic interaction of the Se14 locus with other flowering time genes loci and gene expression analysis; Oryza sativa Japonica Group [Yokoo 2014]
- overexpression of FLAG-tagged CG15835 in S2 cells; Drosophila melanogaster [Lloret-Llinares 2008a]
- overexpression of Flag-tagged Mrg15, CG13367, and Lid in S2 cells; Drosophila melanogaster [Lee 2009]
- overexpression of KDM5b in embryonic stem cells as Flag-tagged and EGFP-tagged protein. Constitutive expression of KDM5b modifies embryonic stem cell proliferation and 3meH3K4 levels. Quantitative RT-PCR expression analysis; Mus musculus [Dey 2008]
- RBP2, gene expression profiling and computational analyses of gene targeting; Homo sapiens [Lopez-Bigas 2008]
- recombinant Ndy1 overexpression in mouse embryonic fibroblasts, quantitative real-time reverse transcriptase PCR expression analysis; Mus musculus [Polytarchou 2008]
- stable expression of Flag-tagged KDM5B in HEK-293 cells; Homo sapiens [Klein 2014]
- stable overexpression of N-terminally HA-tagged Fbxl10 in murine embryonic fibroblasts leading to an increase in cell and nuclear size and changes the transcriptome, but with no effect on proliferation, mitosis, and apoptosis or global histone marks, quantitative real-time PCR expression analysis; Mus musculus [Janzer 2012]

Purification:
- affinity column chromatography, anion exchange column chromatography, and gel filtration; Homo sapiens [Horton 2018]
- anti-FLAG immunoaffinity resin column chromatography; Homo sapiens [Shi 2011]
- cobalt resin column chromatography and Superdex S200 gel filtration; Homo sapiens [Longbotham 2019]
- FLAG M2 affinity gel chromatography; Homo sapiens [Iwase 2007]
- glutathione-linked resin chromatography; Arabidopsis thaliana [Yang 2010]
- Ni-NTA affinity column chromatography; Arabidopsis thaliana [Yang 2012]
- Ni2+-charged resin column chromatography and HiTrap heparin column chromatography; Arabidopsis thaliana [Spedaletti 2008a, Spedaletti 2008b]
- recombinant FLAG:HA-tagged JmjN-JmjC-zinc finger region from Nicotiana tabacum leaf nuclei byy affinity chromatography; Oryza sativa [Chen 2013]
- recombinant His-SUMO-tagged enzyme from Escherichia coli strain BL21(DE3)C+ by nickel affinity chromatography, tag cleavage overnight by Ulp-1 protease, followed by anion exchange chromatography, gel filtration, and ultrafiltration; Homo sapiens [Horton 2016]
- recombinant His-SUMO-tagged enzyme from Escherichia coli strain BL21(DE3)C+ by nickel affinity chromatography, tag cleavage overnight by Ulp-1 protease, followed by anion exchange chromatography, gel filtration, and ultrafiltration. Deletion of DELTAAP has no effect on kinetics of KDM5C; Homo sapiens [Horton 2016]
- recombinant His-tagged N-terminal fragment of JARID1B from Sf9 insect cells by nickel affinity chromatography; Homo sapiens [Zhou 2009]
- recombinant N-terminally FLAG-tagged KDM5A from HeLa cell nuclear extract by gel filtration and immunoaffinity chromatography, the enzyme copurifies with the SIN3B-HDAC complex, and with additional proteins including CHD4, MTA2, GATAD2A, ZMYND8A, ZNF592, and ZNF687. CHD4, MTA2, and GATAD2A are known components of the NuRD (nucleosome remodeling and deacetylase) complex; Homo sapiens [Nishibuchi 2014]

Application:
- medicine (in human tumors, KDM5B expression is inversely associated with STING expression in multiple cancer types, with the level of intratumoral CD8+ T cells, and with patient survival in cancers with a high level of cytosolic DNA, such as human papilloma virus-positive head and neck cancer); Homo sapiens [Wu 2018]
- medicine (paclitaxel-resistant lung adenocarcinoma PTX-Calu-3 cells show significantly higher IC50 value (7 microM) upon paclitaxel treatxadment than lung adenocarcinoma SK-LI-1 (3.6 nM), Calu-3 (4.3 nM), and A549 (4.5 nM) cells. Expression of KDM5A and P-glycoprotein are significantly higher in PTX-Calu-3 cells compared to SK-LI-1, Calu-3, and A549 cells. A significantly higher number of PTX-Calu-3 cells are inxadvasive and motile compared to SK-LI-1, Calu-3, and A549 cells. A significantly higher expression of KDM5A is observed in lung adenocarcixadnoma patients' samples compared with adjacent normal tissues as well as in PTX-Calu-3 cells); Homo sapiens [Xu 2021]

Enzyme: EC 1.14.11.67: [histone H3]-trimethyl-L-lysine4 demethylase.
Names used:
- see also EC 1.14.11.27; Mus musculus [Polytarchou 2008]
- the enzyme is a Trithorax group protein belonging to the JmjC domain-containing proteins; Drosophila melanogaster [Lee 2009]
- the isozymes belongs to the JmjC+N protein family, CG33182 and CG33185 are JMJD2 proteins; Drosophila melanogaster [Lloret-Llinares 2008a]
- amine oxidase (flavin-containing) domain 1; Mus musculus [Ciccone 2009]
- AOF1; Sus scrofa, Mus musculus [Seneda 2008, Ciccone 2009]
- At2g34880; Arabidopsis thaliana [Shen 2014]
- CG33182; Drosophila melanogaster [Lloret-Llinares 2008a]
- CG33185; Drosophila melanogaster [Lloret-Llinares 2008a]
- CG3654; Drosophila melanogaster [Lloret-Llinares 2008b]
- dJARID2; Drosophila melanogaster [Lloret-Llinares 2008b]
- dJARID2/CG3654; Drosophila melanogaster [Lloret-Llinares 2008b]
- dJMJD2(1); Drosophila melanogaster [Lloret-Llinares 2008a]
- dJMJD2(1)/CG15835; Drosophila melanogaster [Lloret-Llinares 2008a]
- dJMJD2(2); Drosophila melanogaster [Lloret-Llinares 2008a]
- dJMJD2(2)/CG33182; Drosophila melanogaster [Lloret-Llinares 2008a]
- Fbxl10; Mus musculus [Janzer 2012]
- GH09982; Drosophila melanogaster [Lloret-Llinares 2008b]
- H3K4 demethylase; Mus musculus, Homo sapiens, Drosophila melanogaster, Arabidopsis thaliana, Caenorhabditis elegans [Klose 2007, Yamane 2007, Pasini 2008, Lee 2009, Zhou 2009, Grafodatskaya 2013, Shen 2014, Nishibuchi 2014, Xiao 2015, Enkhbaatar 2013, Kurup 2019]
- H3K4 demethylase lysine-specific demethylase 5A; Homo sapiens [Xiao 2015]
- H3K4 histone demethylase; Homo sapiens [Lopez-Bigas 2008]
- H3K4me3 demethylase; Drosophila melanogaster, Homo sapiens, Mus musculus [Eissenberg 2007, Kavi 2009, Tumber 2017, Zhao 2016, Wong 2012]
- H3K4me3 histone demethylase; Mus musculus [Janzer 2012]
- H3K4me3-specific demethylase; Arabidopsis thaliana [Yang 2012]
- H3K4me3/2 histone demethylase; Caenorhabditis elegans [Mariani 2016]
- H3K9 trimethyl demethylase; Homo sapiens [Shi 2011]
- histone 3 lysine 4 demethylase; Mus musculus [Kurup 2019]
- histone demethylase; Mus musculus [Dey 2008]
- histone H3 lysine 4 demethylase; Drosophila sp. (in: flies), Homo sapiens, Arabidopsis thaliana, Drosophila melanogaster, Oryza sativa, Saccharomyces cerevisiae [Secombe 2007, Xiang 2007, Spedaletti 2008a, Lee 2009, Grafodatskaya 2013, Chen 2013, Ryu 2014, Horton 2016, Spedaletti 2008b, Enkhbaatar 2013]
- histone H3 lysine-4 demethylase; Saccharomyces cerevisiae [Soloveychik 2016]
- histone H3-K4 demethylase; Sus scrofa [Seneda 2008]
- histone H3K4 demethylase; Drosophila sp. (in: flies), Danio rerio, Mus musculus, Homo sapiens, Arabidopsis thaliana, Caenorhabditis elegans, Oryza sativa Japonica Group [Benevolenskaya 2007, Tahiliani 2007, Shen 2014, Nishibuchi 2014, Cui 2013, Ciccone 2009]
- histone H3K4-specific demethylase; Oryza sativa Japonica Group [Cui 2013]
- histone lysine demethylase; Homo sapiens [Klein 2014]
- histone-H3K4-specific demethylase; Homo sapiens [Klein 2014]
- Jarid1; Drosophila melanogaster [Lan 2008]
- Jarid1a; Mus musculus, Caenorhabditis elegans, Homo sapiens [Pasini 2008, Nishibuchi 2014, Horton 2016, Karia 2020]
- JARID1B; Homo sapiens, Mus musculus [Xiang 2007, Zhou 2009, Horton 2016, Bavetsias 2016, Kim 2010, Enkhbaatar 2013, Vasconez 2019, Dorosz 2019]
- JARID1C; Homo sapiens [Horton 2016, Bavetsias 2016, Iwase 2007]
- Jarid2; Drosophila melanogaster [Lloret-Llinares 2008b]
- JaridB; Caenorhabditis elegans [Lan 2008]
- Jhd2; Saccharomyces cerevisiae [Ryu 2014, Soloveychik 2016]
- Jhdm1b/Kdm2b; Mus musculus [Janzer 2012]
- JMJ15; Arabidopsis thaliana [Shen 2014, Yang 2012]
- JMJ703; Oryza sativa, Oryza sativa Japonica Group [Chen 2013, Cui 2013]
- JmjC domain histone demethylase; Mus musculus [Polytarchou 2008]
- JmjC domain-containing histone demethylation protein 3A; Drosophila melanogaster [Lloret-Llinares 2008a]
- JmjC domain-containing histone demethylation protein 3b; Drosophila melanogaster [Lloret-Llinares 2008a]
- JmjC+N; Drosophila melanogaster [Lloret-Llinares 2008a]
- JmjC+N histone demethylase; Drosophila melanogaster [Lloret-Llinares 2008a]
- JMJD2A; Homo sapiens [Lee 2008]
- JMJD2A-tudor; Homo sapiens [Lee 2008]
- JMJD2B; Homo sapiens [Shi 2011]
- jumonji AT rich interactive domain 1B; Homo sapiens [Zhou 2009]
- jumonji AT-rich interactive domain 1B; Homo sapiens [Kim 2010]
- Jumonji demethylase; Saccharomyces cerevisiae [Soloveychik 2016]
- KDM1; Sus scrofa [Seneda 2008]
- KDM1B; Mus musculus [Ciccone 2009]
- KDM2; Drosophila melanogaster [Kavi 2009]
- KDM5; Drosophila melanogaster [Lan 2008]
- KDM5A; Mus musculus, Homo sapiens, Caenorhabditis elegans [Liefke 2010, Tumber 2017, Zhao 2016, Yu 2017, Nishibuchi 2014, Horton 2016, Xiao 2015, Horton 2018, Longbotham 2019, Longbotham 2021, Petronikolou 2020, Romani 2019, Guo 2019, Karia 2020]
- KDM5B; Homo sapiens, Caenorhabditis elegans, Mus musculus [Tumber 2017, Klein 2014, Horton 2016, Bavetsias 2016, Lan 2008, Kim 2010, Enkhbaatar 2013, Kurup 2019, Wong 2012, Vasconez 2019, Zhao 2020, Wu 2018, Dorosz 2019]
- KDM5b/JARID1b; Mus musculus [Dey 2008]
- KDM5C; Homo sapiens, Sus scrofa [Grafodatskaya 2013, Tumber 2017, Horton 2016, Bavetsias 2016, Glanzner 2020, Wu 2018]
- KDM5D; Homo sapiens [Tumber 2017]
- Lid; Drosophila sp. (in: flies), Drosophila melanogaster [Secombe 2007, Eissenberg 2007, Kavi 2009, Lee 2009, Lan 2008]
- little imaginal discs; Drosophila sp. (in: flies), Drosophila melanogaster [Secombe 2007, Eissenberg 2007, Lee 2009]
- LSD1; Sus scrofa, Arabidopsis thaliana, Rattus norvegicus, Homo sapiens [Seneda 2008, Spedaletti 2008a, Zhang 2010, El Mansouri 2014, Spedaletti 2008b]
- lysine demethylase; Homo sapiens [Lee 2008]
- lysine demethylase 5b; Mus musculus [Dey 2008]
- lysine demethylase 7; Arabidopsis thaliana [Yang 2010]
- lysine-specific demethylase; Drosophila melanogaster, Caenorhabditis elegans, Oryza sativa Japonica Group [Lan 2008, Cui 2013]
- lysine-specific demethylase 1; Sus scrofa, Arabidopsis thaliana, Rattus norvegicus, Homo sapiens [Seneda 2008, Spedaletti 2008a, Zhang 2010, El Mansouri 2014, Spedaletti 2008b]
- lysine-specific demethylase 5A; Homo sapiens [Xiao 2015]
- lysine-specific demethylase 5B; Homo sapiens [Kim 2010]
- lysine-specific demethylase JMJ703; Oryza sativa Japonica Group [Cui 2013]
- Lysine-specific demethylase SE14 (UniProt); Oryza sativa Japonica Group [Yokoo 2014]
- Ndy1; Mus musculus [Polytarchou 2008]
- Os03g0151300 (locus name); Oryza sativa Japonica Group [Yokoo 2014]
- PHD finger protein 8; Homo sapiens [Maina 2017]
- PHF8; Homo sapiens [Maina 2017]
- PKDM7B; Arabidopsis thaliana [Yang 2010]
- PLU-1; Homo sapiens [Yamane 2007, Zhou 2009, Kim 2010, Dorosz 2019]
- PLU1; Homo sapiens [Horton 2016, Enkhbaatar 2013]
- RB-binding protein 2; Homo sapiens [Lopez-Bigas 2008]
- RBP2; Mus musculus, Homo sapiens, Caenorhabditis elegans [Klose 2007, Pasini 2008, Lopez-Bigas 2008, Yu 2017, Nishibuchi 2014, Horton 2016]
- RBR-2; Caenorhabditis elegans [Mariani 2016, Lan 2008]
- retinoblastoma binding protein 2; Mus musculus [Klose 2007, Yu 2017]
- SE14; Oryza sativa Japonica Group [Yokoo 2014]
- SMCX; Homo sapiens [Tahiliani 2007, Iwase 2007]
- trimethylated lysine 4 of histone H3 demethylase; Homo sapiens [Wong 2012]

References:
[Benevolenskaya 2007] Benevolenskaya, E.V. Histone H3K4 demethylases are essential in development and differentiation (2007), Biochem. Cell Biol., 85, 435-443.
[Klose 2007] Klose, R.J.; Yan, Q.; Tothova, Z.; Yamane, K.; Erdjument-Bromage, H.; Tempst, P.; Gilliland, D.G.; Zhang, Y.; Kaelin, W.G. The retinoblastoma binding protein RBP2 is an H3K4 demethylase (2007), Cell, 128, 889-900.
[Secombe 2007] Secombe, J.; Eisenman, R.N. The function and regulation of the JARID1 family of histone H3 lysine 4 demethylases: the Myc connection (2007), Cell Cycle, 6, 1324-1328.
[Yamane 2007] Yamane, K.; Tateishi, K.; Klose, R.J.; Fang, J.; Fabrizio, L.A.; Erdjument-Bromage, H.; Taylor-Papadimitriou, J.; Tempst, P.; Zhang, Y. PLU-1 is an H3K4 demethylase involved in transcriptional repression and breast cancer cell proliferation (2007), Mol. Cell, 25, 801-812.
[Eissenberg 2007] Eissenberg, J.C.; Lee, M.G.; Schneider, J.; Ilvarsonn, A.; Shiekhattar, R.; Shilatifard, A. The trithorax-group gene in Drosophila little imaginal discs encodes a trimethylated histone H3 Lys4 demethylase (2007), Nat. Struct. Mol. Biol., 14, 344-346.
[Tahiliani 2007] Tahiliani, M.; Mei, P.; Fang, R.; Leonor, T.; Rutenberg, M.; Shimizu, F.; Li, J.; Rao, A.; Shi, Y. The histone H3K4 demethylase SMCX links REST target genes to X-linked mental retardation (2007), Nature, 447, 601-605.
[Lloret-Llinares 2008a] Lloret-Llinares, M.; Carre, C.; Vaquero, A.; de Olano, N.; Azorin, F. Characterization of Drosophila melanogaster JmjC+N histone demethylases (2008), Nucleic Acids Res., 36, 2852-2863.
[Xiang 2007] Xiang, Y.; Zhu, Z.; Han, G.; Ye, X.; Xu, B.; Peng, Z.; Ma, Y.; Yu, Y.; Lin, H.; Chen, A.P.; Chen, C.D. JARID1B is a histone H3 lysine 4 demethylase up-regulated in prostate cancer (2007), Proc. Natl. Acad. Sci. USA, 104, 19226-19231.
[Seneda 2008] Seneda, M.M.; Godmann, M.; Murphy, B.D.; Kimmins, S.; Bordignon, V. Developmental regulation of histone H3 methylation at lysine 4 in the porcine ovary (2008), Reproduction, 135, 829-838.
[Spedaletti 2008a] Spedaletti, V.; Polticelli, F.; Capodaglio, V.; Schinina, M.E.; Stano, P.; Federico, R.; Tavladoraki, P. Characterization of a lysine-specific histone demethylase from Arabidopsis thaliana (2008), Biochemistry, 47, 4936-4947.
[Kavi 2009] Kavi, H.H.; Birchler, J.A. Drosophila KDM2 is a H3K4me3 demethylase regulating nucleolar organization (2009), BMC Res. Notes, 2, 217.
[Pasini 2008] Pasini, D.; Hansen, K.; Christensen, J.; Agger, K.; Cloos, P.; Helin, K. Coordinated regulation of transcriptional repression by the RBP2 H3K4 demethylase and Polycomb-Repressive Complex 2 (2008), Genes Dev., 22, 1345-1355.
[Dey 2008] Dey, B.; Stalker, L.; Schnerch, A.; Bhatia, M.; Taylor-Papidimitriou, J.; Wynder, C. The histone demethylase KDM5b/JARID1b plays a role in cell fate decisions by blocking terminal differentiation (2008), Mol. Cell. Biol., 28, 5312-5327.
[Lee 2009] Lee, N.; Erdjument-Bromage, H.; Tempst, P.; Jones, R.S.; Zhang, Y. The H3K4 demethylase lid associates with and inhibits histone deacetylase Rpd3 (2009), Mol. Cell. Biol., 29, 1401-1410.
[Lopez-Bigas 2008] Lopez-Bigas, N.; Kisiel, T.; DeWaal, D.; Holmes, K.; Volkert, T.; Gupta, S.; Love, J.; Murray, H.; Young, R.; Benevolenskaya, E. Genome-wide analysis of the H3K4 histone demethylase RBP2 reveals a transcriptional program controlling differentiation (2008), Mol. Cell, 31, 520-530.
[Lee 2008] Lee, J.; Thompson, J.; Botuyan, M.; Mer, G. Distinct binding modes specify the recognition of methylated histones H3K4 and H4K20 by JMJD2A-tudor (2008), Nat. Struct. Mol. Biol., 15, 109-111.
[Zhou 2009] Zhou, W.; Chen, H.; Zhang, L. The PcG protein hPc2 interacts with the N-terminus of histone demethylase JARID1B and acts as a transcriptional co-repressor (2009), BMB Rep., 42, 154-159.
[Liefke 2010] Liefke, R.; Oswald, F.; Alvarado, C.; Ferres-Marco, D.; Mittler, G.; Rodriguez, P.; Dominguez, M.; Borggrefe, T. Histone demethylase KDM5A is an integral part of the core Notch-RBP-J repressor complex (2010), Genes Dev., 24, 590-601.
[Zhang 2010] Zhang, Y.Z.; Zhang, Q.H.; Ye, H.; Zhang, Y.; Luo, Y.M.; Ji, X.M.; Su, Y.Y. Distribution of lysine-specific demethylase 1 in the brain of rat and its response in transient global cerebral ischemia (2010), Neurosci. Res., 68, 66-72.
[Grafodatskaya 2013] Grafodatskaya, D.; Chung, B.H.; Butcher, D.T.; Turinsky, A.L.; Goodman, S.J.; Choufani, S.; Chen, Y.A.; Lou, Y.; Zhao, C.; Rajendram, R.; Abidi, F.E.; Skinner, C.; Stavropoulos, J.; Bondy, C.A.; Hamilton, J.; Wodak, S.; Scherer, S.W.; Schwartz, C.E.; Weksberg, R. Multilocus loss of DNA methylation in individuals with mutations in the histone H3 lysine 4 demethylase KDM5C (2013), BMC Med. Genomics, 6, 0000.
[Janzer 2012] Janzer, A.; Stamm, K.; Becker, A.; Zimmer, A.; Buettner, R.; Kirfel, J. The H3K4me3 histone demethylase Fbxl10 is a regulator of chemokine expression, cellular morphology, and the metabolome of fibroblasts (2012), J. Biol. Chem., 287, 30984-30992.
[Chen 2013] Chen, Q.; Chen, X.; Wang, Q.; Zhang, F.; Lou, Z.; Zhang, Q.; Zhou, D.X. Structural basis of a histone H3 lysine 4 demethylase required for stem elongation in rice (2013), PLoS Genet., 9, e1003239.
[El Mansouri 2014] El Mansouri, F.; Nebbaki, S.; Kapoor, M.; Afif, H.; Martel-Pelletier, J.; Pelletier, J.; Benderdour, M.; Fahmi, H. Lysine-specific demethylase 1-mediated demethylation of histone H3 lysine 9 contributes to interleukin 1beta-induced microsomal prostaglandin E synthase 1 expression in human osteoarthritic chondrocytes (2014), Arthritis Res. Ther., 16, R113 .
[Maina 2017] Maina, P.K.; Shao, P.; Jia, X.; Liu, Q.; Umesalma, S.; Marin, M.; Long, D.; Concepcion-Roman, S.; Qi, H.H. Histone demethylase PHF8 regulates hypoxia signaling through HIF1alpha and H3K4me3 (2017), Biochim. Biophys. Acta, 1860, 1002-1012 .
[Ryu 2014] Ryu, H.; Ahn, S. Yeast histone H3 lysine 4 demethylase Jhd2 regulates mitotic ribosomal DNA condensation (2014), BMC Biol., 12, 75 .
[Tumber 2017] Tumber, A.; Nuzzi, A.; Hookway, E.S.; Hatch, S.B.; Velupillai, S.; Johansson, C.; Kawamura, A.; Savitsky, P.; Yapp, C.; Szykowska, A.; Wu, N.; Bountra, C.; Strain-Damerell, C.; Burgess-Brown, N.A.; Ruda, G.F.; Fedorov, O.; Munro, S.; England, K.S.; Nowak, R.P.; Schofield, C.J.; La Thangue, N.B.; Pawlyn, C. Potent and selective KDM5 inhibitor stops cellular demethylation of H3K4me3 at transcription start sites and proliferation of MM1S myeloma cells (2017), Cell Chem. Biol., 24, 371-380 .
[Zhao 2016] Zhao, D.; Zhang, Q.; Liu, Y.; Li, X.; Zhao, K.; Ding, Y.; Li, Z.; Shen, Q.; Wang, C.; Li, N.; Cao, X. H3K4me3 demethylase Kdm5a is required for NK cell activation by associating with p50 to suppress SOCS1 (2016), Cell Rep., 15, 288-299 .
[Klein 2014] Klein, B.J.; Piao, L.; Xi, Y.; Rincon-Arano, H.; Rothbart, S.B.; Peng, D.; Wen, H.; Larson, C.; Zhang, X.; Zheng, X.; Cortazar, M.A.; Pena, P.V.; Mangan, A.; Bentley, D.L.; Strahl, B.D.; Groudine, M.; Li, W.; Shi, X.; Kutateladze, T.G. The histone-H3K4-specific demethylase KDM5B binds to its substrate and product through distinct PHD fingers (2014), Cell Rep., 6, 325-335 .
[Mariani 2016] Mariani, L.; Lussi, Y.C.; Vandamme, J.; Riveiro, A.; Salcini, A.E. The H3K4me3/2 histone demethylase RBR-2 controls axon guidance by repressing the actin-remodeling gene wsp-1 (2016), Development, 143, 851-863 .
[Yu 2017] Yu, X.; Chen, H.; Zuo, C.; Jin, X.; Yin, Y.; Wang, H.; Jin, M.; Ozato, K.; Xu, S. Chromatin remodeling demethylating H3K4me3 of type I IFNs gene by Rbp2 through interacting with Piasy for transcriptional attenuation (2017), FASEB J., 32, 552-567 .
[Shen 2014] Shen, Y.; Conde E Silva, N.; Audonnet, L.; Servet, C.; Wei, W.; Zhou, D.X. Over-expression of histone H3K4 demethylase gene JMJ15 enhances salt tolerance in Arabidopsis (2014), Front. Plant Sci., 5, 290 .
[Nishibuchi 2014] Nishibuchi, G.; Shibata, Y.; Hayakawa, T.; Hayakawa, N.; Ohtani, Y.; Sinmyozu, K.; Tagami, H.; Nakayama, J. Physical and functional interactions between the histone H3K4 demethylase KDM5A and the nucleosome remodeling and deacetylase (NuRD) complex (2014), J. Biol. Chem., 289, 28956-28970 .
[Horton 2016] Horton, J.R.; Engstrom, A.; Zoeller, E.L.; Liu, X.; Shanks, J.R.; Zhang, X.; Johns, M.A.; Vertino, P.M.; Fu, H.; Cheng, X. Characterization of a linked Jumonji domain of the KDM5/JARID1 family of histone H3 lysine 4 demethylases (2016), J. Biol. Chem., 291, 2631-2646 .
[Bavetsias 2016] Bavetsias, V.; Lanigan, R.M.; Ruda, G.F.; Atrash, B.; McLaughlin, M.G.; Tumber, A.; Mok, N.Y.; Le Bihan, Y.V.; Dempster, S.; Boxall, K.J.; Jeganathan, F.; Hatch, S.B.; Savitsky, P.; Velupillai, S.; Krojer, T.; England, K.S.; Sejberg, J.; Thai, C.; Donovan, A.; Pal, A.; Scozzafava, G.; Bennett, J.M.; Kawamu, A. 8-Substituted pyrido[3,4-d]pyrimidin-4(3H)-one derivatives as potent, cell permeable, KDM4 (JMJD2) and KDM5 (JARID1) histone lysine demethylase inhibitors (2016), J. Med. Chem., 59, 1388-1409 .
[Yokoo 2014] Yokoo, T.; Saito, H.; Yoshitake, Y.; Xu, Q.; Asami, T.; Tsukiyama, T.; Teraishi, M.; Okumoto, Y.; Tanisaka, T. Se14, encoding a JmjC domain-containing protein, plays key roles in long-day suppression of rice flowering through the demethylation of H3K4me3 of RFT1 (2014), PLoS ONE, 9, e96064 .
[Soloveychik 2016] Soloveychik, M.; Xu, M.; Zaslaver, O.; Lee, K.; Narula, A.; Jiang, R.; Rosebrock, A.P.; Caudy, A.A.; Meneghini, M.D. Mitochondrial control through nutritionally regulated global histone H3 lysine-4 demethylation (2016), Sci. Rep., 6, 37942 .
[Xiao 2015] Xiao, C.; Liu, Y.; Xie, C.; Tu, W.; Xia, Y.; Costa, M.; Zhou, X. Cadmium induces histone H3 lysine methylation by inhibiting histone demethylase activity (2015), Toxicol. Sci., 145, 80-89 .
[Lan 2008] Lan, F.; Nottke, A.C.; Shi, Y. Mechanisms involved in the regulation of histone lysine demethylases (2008), Curr. Opin. Cell Biol., 20, 316-325 .
[Polytarchou 2008] Polytarchou, C.; Pfau, R.; Hatziapostolou, M.; Tsichlis, P. The JmjC domain histone demethylase Ndy1 regulates redox homeostasis and protects cells from oxidative stress (2008), Mol. Cell. Biol., 28, 7451-7464 .
[Lloret-Llinares 2008b] Lloret-Llinares, M.; Carre, C.; Vaquero, A.; de Olano, N.; Azorin, F. Characterization of Drosophila melanogaster JmjC+N histone demethylases (2008), Nucleic Acids Res., 36, 2852-2863 .
[Cui 2013] Cui, X.; Jin, P.; Cui, X.; Gu, L.; Lu, Z.; Xue, Y.; Wei, L.; Qi, J.; Song, X.; Luo, M.; An, G.; Cao, X. Control of transposon activity by a histone H3K4 demethylase in rice (2013), Proc. Natl. Acad. Sci. USA, 110, 1953-1958 .
[Kim 2010] Kim, J.; Shin, S.; Subramaniam, M.; Bruinsma, E.; Kim, T.D.; Hawse, J.R.; Spelsberg, T.C.; Janknecht, R. Histone demethylase JARID1B/KDM5B is a corepressor of TIEG1/KLF10 (2010), Biochem. Biophys. Res. Commun., 401, 412-416 .
[Spedaletti 2008b] Spedaletti, V.; Polticelli, F.; Capodaglio, V.; Schinina, M.E.; Stano, P.; Federico, R.; Tavladoraki, P. Characterization of a lysine-specific histone demethylase from Arabidopsis thaliana (2008), Biochemistry, 47, 4936-4947 .
[Iwase 2007] Iwase, S.; Lan, F.; Bayliss, P.; de la Torre-Ubieta, L.; Huarte, M.; Qi, H.H.; Whetstine, J.R.; Bonni, A.; Roberts, T.M.; Shi, Y. The X-linked mental retardation gene SMCX/JARID1C defines a family of histone H3 lysine 4 demethylases (2007), Cell, 128, 1077-1088 .
[Enkhbaatar 2013] Enkhbaatar, Z.; Terashima, M.; Oktyabri, D.; Tange, S.; Ishimura, A.; Yano, S.; Suzuki, T. KDM5B histone demethylase controls epithelial-mesenchymal transition of cancer cells by regulating the expression of the microRNA-200 family (2013), Cell Cycle, 12, 2100-2112 .
[Kurup 2019] Kurup, J.; Campeanu, I.; Kidder, B. Contribution of H3K4 demethylase KDM5B to nucleosome organization in embryonic stem cells revealed by micrococcal nuclease sequencing (2019), Epigenetics Chromatin, 12, 20 .
[Horton 2018] Horton, J.R.; Woodcock, C.B.; Chen, Q.; Liu, X.; Zhang, X.; Shanks, J.; Rai, G.; Mott, B.T.; Jansen, D.J.; Kales, S.C.; Henderson, M.J.; Cyr, M.; Pohida, K.; Hu, X.; Shah, P.; Xu, X.; Jadhav, A.; Maloney, D.J.; Hall, M.D.; Simeonov, A.; Fu, H.; Vertino, P.M.; Cheng, X. Structure-based engineering of irreversible inhibitors against histone lysine demethylase KDM5A (2018), J. Med. Chem., 61, 10588-10601 .
[Wong 2012] Wong, P.P.; Miranda, F.; Chan, K.V.; Berlato, C.; Hurst, H.C.; Scibetta, A.G. Histone demethylase KDM5B collaborates with TFAP2C and Myc to repress the cell cycle inhibitor p21cip (CDKN1A) (2012), Mol. Cell. Biol., 32, 1633-1644 .
[Longbotham 2019] Longbotham, J.; Chio, C.; Dharmarajan, V.; Trnka, M.; Torres, I.; Goswami, D.; Ruiz, K.; Burlingame, A.; Griffin, P.; Fujimori, D. Histone H3 binding to the PHD1 domain of histone demethylase KDM5A enables active site remodeling (2019), Nat. Commun., 10, 94 .
[Ciccone 2009] Ciccone, D.N.; Su, H.; Hevi, S.; Gay, F.; Lei, H.; Bajko, J.; Xu, G.; Li, E.; Chen, T. KDM1B is a histone H3K4 demethylase required to establish maternal genomic imprints (2009), Nature, 461, 415-418 .
[Yang 2012] Yang, H.; Mo, H.; Fan, D.; Cao, Y.; Cui, S.; Ma, L. Overexpression of a histone H3K4 demethylase, JMJ15, accelerates flowering time in Arabidopsis (2012), Plant Cell Rep., 31, 1297-1308 .
[Yang 2010] Yang, W.; Jiang, D.; Jiang, J.; He, Y. A plant-specific histone H3 lysine 4 demethylase represses the floral transition in Arabidopsis (2010), Plant J., 62, 663-673 .
[Shi 2011] Shi, L.; Sun, L.; Li, Q.; Liang, J.; Yu, W.; Yi, X.; Yang, X.; Li, Y.; Han, X.; Zhang, Y.; Xuan, C.; Yao, Z.; Shang, Y. Histone demethylase JMJD2B coordinates H3K4/H3K9 methylation and promotes hormonally responsive breast carcinogenesis (2011), Proc. Natl. Acad. Sci. USA, 108, 7541-7546 .
[Longbotham 2021] Longbotham, J.E.; Kelly, M.J.S.; Fujimori, D.G. Recognition of histone H3 methylation states by the PHD1 domain of histone demethylase KDM5A (2021), ACS Chem. Biol., FEHLT, 0000 .
[Xu 2021] Xu, L.; Wu, H.; Hu, X. Histone demethylase KDM5A enhances cell proliferation, induces EMT in lung adenocarcinoma cells, and have a strong causal association with paclitaxel resistance (2021), Acta Biochim. Pol., 68, 593-602 .
[Vasconez 2019] Vasconez, A.E.; Janetzko, P.; Oo, J.A.; Pflueger-Mueller, B.; Ratiu, C.; Gu, L.; Helin, K.; Geisslinger, G.; Fleming, I.; Schroeder, K.; Fork, C.; Brandes, R.P.; Leisegang, M.S. The histone demethylase Jarid1b mediates angiotensin II-induced endothelial dysfunction by controlling the 3UTR of soluble epoxide hydrolase (2019), Acta Physiol. (Oxf.), 225, e13168 .
[Petronikolou 2020] Petronikolou, N.; Longbotham, J.E.; Fujimori, D.G. Extended recognition of the histone H3 tail by histone demethylase KDM5A (2020), Biochemistry, 59, 647-651 .
[Romani 2019] Romani, M.; Daga, A.; Forlani, A.; Pistillo, M.P.; Banelli, B. Targeting of histone demethylases KDM5A and KDM6B inhibits the proliferation of temozolomide-resistant glioblastoma cells (2019), Cancers (Basel), 11, 878 .
[Zhao 2020] Zhao, B.; Liang, Q.; Ren, H.; Zhang, X.; Wu, Y.; Zhang, K.; Ma, L.; Zheng, Y.; Liu, H. Discovery of pyrazole derivatives as cellular active inhibitors of histone lysine specific demethylase 5B (KDM5B/JARID1B) (2020), Eur. J. Med. Chem., 192, 112161 .
[Glanzner 2020] Glanzner, W.G.; Gutierrez, K.; Rissi, V.B.; de Macedo, M.P.; Lopez, R.; Currin, L.; Dicks, N.; Baldassarre, H.; Agellon, L.B.; Bordignon, V. Histone lysine demethylases KDM5B and KDM5C modulate genome activation and stability in porcine embryos (2020), Front. Cell Dev. Biol., 8, 151 .
[Guo 2019] Guo, L.; Guo, Y.Y.; Li, B.Y.; Peng, W.Q.; Tang, Q.Q. Histone demethylase KDM5A is transactivated by the transcription factor C/EBPbeta and promotes preadipocyte differentiation by inhibiting Wnt/beta-catenin signaling (2019), J. Biol. Chem., 294, 9642-9654 .
[Wu 2018] Wu, L.; Cao, J.; Cai, W.; Lang, S.; Horton, J.; Jansen, D.; Liu, Z.; Chen, J.; Zhang, M.; Mott, B.; Pohida, K.; Rai, G.; Kales, S.; Henderson, M.; Hu, X.; Jadhav, A.; Maloney, D.; Simeonov, A.; Zhu, S.; Iwasaki, A.; Hall, M.; Cheng, X.; Shadel, G.; Yan, Q KDM5 histone demethylases repress immune response via suppression of STING (2018), PLoS Biol., 16, e2006134 .
[Karia 2020] Karia, D.; Gilbert, R.C.G.; Biasutto, A.J.; Porcher, C.; Mancini, E.J. The histone H3K4 demethylase JARID1A directly interacts with haematopoietic transcription factor GATA1 in erythroid cells through its second PHD domain (2020), R. Soc. Open Sci., 7, 191048 .
[Dorosz 2019] Dorosz, J.; Kristensen, L.H.; Aduri, N.G.; Mirza, O.; Lousen, R.; Bucciarelli, S.; Mehta, V.; Selles-Baiget, S.; Solbak, S.M.O.; Bach, A.; Mesa, P.; Hernandez, P.A.; Montoya, G.; Nguyen, T.T.T.N.; Rand, K.D.; Boesen, T.; Gajhede, M. Molecular architecture of the Jumonji C family histone demethylase KDM5B (2019), Sci. Rep., 9, 4019 .